Lathosterol + CO2 + 4 H2O + 3 NADP+ <=> Methostenol + 3 Oxygen + 3 NADPH + 3 H+
KEGG reaction R04328

## Equation
Lathosterol + CO2 + 4 H2O + 3 NADP+ <=> Methostenol + 3 Oxygen + 3 NADPH + 3 H+

## Compounds
- H2O (C00001, H2O)
- NADPH (C00005, C21H30N7O17P3)
- NADP+ (C00006, C21H29N7O17P3)
- Oxygen (C00007, O2)
- CO2 (C00011, CO2)
- H+ (C00080, H)
- Lathosterol (C01189, C27H46O)
- Methostenol (C05111, C28H48O)

## Substrate-product pairs
- NADPH / NADP+ (RC00001)
- Lathosterol / Methostenol (RC01867)

## Enzymes
- 3beta-hydroxysteroid-4alpha-carboxylate 3-dehydrogenase (decarboxylating) (EC 1.1.1.170)
- 3beta-hydroxysteroid 3-dehydrogenase (EC 1.1.1.270)
- 1.14.13.73 Transferred to (EC 1.14.18.9)

## Comment
- methylsterol demethylase 1.14.18.9 + 1.1.1.170 + 1.1.1.270
- multi-step reaction
